double-stranded uracil-DNA glycosylase (EC 3.2.2.29): catalytic mechanism

Mismatched base pairing between G and U or G and T is common in DNA replication and would lead to substitution mutations. Therefore the enzyme G/U mismatch-specific DNA glycosylase is vital in preserving the integrity of DNA: it is able to hydrolyse the glycosidic bond to release the uracil or thymine base, thus creating an abasic site which allows the entire nucleotide to be recognised and removed. The enzyme shows significant structural and functional similarity to the well characterised family of Uracil DNA glycosylases which remove uracil wherever it occurs in DNA; however there is very little sequence similarity suggesting that convergent evolution may be responsible for the similarities observed. It is apart of the MUG/TDGs family of uracil-DNA glycosylases along with homologue human thymine-DNA glycosylase of which, has two alternative mechanisms proposed.
Reference protein: G/T mismatch-specific thymine DNA glycosylase, TDG (Q13569) of Homo sapiens (Human)
Reaction: water (CHEBI:15377) + 2'-deoxyuridine (CHEBI:16450) => uracil (CHEBI:17568) + 2-deoxy-D-ribofuranose (CHEBI:90761)

Catalytic residues:
- Asn140 (Asn140 in PDB 3ufj chain A, CATH 3.40.470.10): electrostatic interaction
- His151 (His151 in PDB 3ufj chain A, CATH 3.40.470.10): proton acceptor, proton donor

Mechanism proposal 1 (rating 3 of 3): The below proposed mechanism is termed the 'Histidine Mechanism'. It is favoured of the two due to the lower calculated free energy of the rate determining step (N-glycosidic bond cleavage) than the alternative, 'direct mechanism'. That being said, there is also a suggestion the actual mechanism is a hybrid of the two. His151 protonates the uracil, facilitating the cleavage of the N-glycosidic bond. Subsequently, water held in position by Asp140 nucleophilically attacks the ribose intermediate. Further proton transfer from this water and then back to His151 from excised uracil sees the termination of the reaction mechanism. Enzyme reaction rates observed experimentally are low for this enzyme, which are due to lower levels of protonated His151, needed to lower the free energy barrier relative to unprotonated His151 seen in most enzyme complexes.
Step 1. Proton transfer from protonated His151 to a carbonyl on the uracil via a water molecule.
Step 2. N-glycosidic bond cleavage releases the recently protonated uracil. This results in the formation of an oxacarbenium ion and anionic base.
Step 3. Nucleophilic attack by water on the oxacarbenium ion. There is also subsequent proton transfer from the same water to uracil after rearrrangement of thymine relative to the sugar.
Step 4. Back transfer of proton from thymine to His151 via a water molecule.
Chemical components: bimolecular nucleophilic addition, intermediate terminated, overall product formed, native state of enzyme regenerated, proton relay, rate-determining step, unimolecular elimination by the conjugate base, charge delocalisation, intermediate collapse, heterolysis, overall reactant used, intermediate formation, proton transfer
References: Mechanism of the Glycosidic Bond Cleavage of Mismatched Thymine in Human Thymine DNA Glycosylase Revealed by Classical Molecular Dynamics and Quantum Mechanical/Molecular Mechanical Calculations. (PMID:26320595); Separating substrate recognition from base hydrolysis in human thymine DNA glycosylase by mutational analysis. (PMID:10938281); Crystal structure of a G:T/U mismatch-specific DNA glycosylase: mismatch recognition by complementary-strand interactions. (PMID:9489705)

Mechanism proposal 2 (rating 2 of 3): The below mechanism is termed the 'direct mechanism'. First, N-glycosidic bond cleavage in the presence of protonated His-151 results in an oxacarbenium ion that is then nucleophilically attacked by a water molecule (which is held in position by Asn140 via hydrogen bonds). Proton transfer from the hydronium ion to the excised uracil marks the end of the reaction and the enzyme is ready for another excision reaction.
Step 1. Cleavage of the N-glycosidic bond to form an oxacarbenium ion and negatively charged base.
Step 2. Nucleophilic attack of the oxacarbenium ion by a water molecule. The sugar intermediate reorientates in relation to the excised uracil. This brings the nitrogen on uracil closer to the proton on the hydronium ion for proton transfer to the uracil.
Chemical components: elimination (not covered by the Ingold mechanisms), bimolecular nucleophilic addition, intermediate terminated, overall product formed, proton transfer, heterolysis, overall reactant used, intermediate formation, rate-determining step
References: Mechanism of the Glycosidic Bond Cleavage of Mismatched Thymine in Human Thymine DNA Glycosylase Revealed by Classical Molecular Dynamics and Quantum Mechanical/Molecular Mechanical Calculations. (PMID:26320595); Separating substrate recognition from base hydrolysis in human thymine DNA glycosylase by mutational analysis. (PMID:10938281); Crystal structure of a G:T/U mismatch-specific DNA glycosylase: mismatch recognition by complementary-strand interactions. (PMID:9489705)
